Purine regulon
Streptococcus gordonii str. Challis substr. CH1, RegPrecise 3

Biological process: Purine metabolism
Effector: Adenine; Guanine
Regulator family: RF00167
Regulog: Purine - Streptococcaceae
Regulator type: RNA regulatory element
Size: 2 genes in 1 operons
Method: comparative genomics reconstruction; positions are relative to the first gene's start codon

Regulated operons:
Operon xpt-pbuX
  Element: TAAATTATAATAAAG... at -183 (score 41.3)
  xpt (SGO_1158): Xanthine phosphoribosyltransferase (EC 2.4.2.22)
  pbuX (SGO_1157): Xanthine/uracil permease
